One subsystem of ic_1306, a genome-scale metabolic model of Escherichia coli CFT073: 271 reactions and 6 genes (part 2 of 2).

reaction | equation | compartment | EC | gene rule | PMID
Thiamine transport via diffusion (extracellular to periplasm) | Thiamin [extracellular space] <-> Thiamin [periplasm] | several | - | C_RS01780 or C_RS05045 or C_RS08560 or C_RS13075 | -
L-glutamine transport via diffusion (extracellular to periplasm) | L-Glutamine [extracellular space] <-> L-Glutamine [periplasm] | several | - | C_RS01780 or C_RS05045 or C_RS08560 or C_RS13075 | -
GMP transport via diffusion (extracellular to periplasm) | GMP [extracellular space] <-> GMP [periplasm] | several | - | C_RS08560 or C_RS13075 or C_RS01780 or C_RS05045 | -
NMN transport via diffusion (extracellular to periplasm) | NMN [extracellular space] <-> NMN [periplasm] | several | - | C_RS01780 or C_RS05045 or C_RS08560 or C_RS13075 | -
Phospho-L-threonine transport via diffusion (extracellular to periplasm) | L-Threonine O-3-phosphate [extracellular space] <-> L-Threonine O-3-phosphate [periplasm] | several | - | C_RS01780 or C_RS05045 or C_RS08560 or C_RS13075 | -
Nitrite transport via diffusion (extracellular to periplasm) | Nitrite [extracellular space] <-> Nitrite [periplasm] | several | - | C_RS01780 or C_RS05045 or C_RS08560 or C_RS13075 | -
Tungstate transport via diffusion (extracellular to periplasm) | Tungstate [extracellular space] <-> Tungstate [periplasm] | several | - | C_RS13075 or C_RS08560 or C_RS01780 or C_RS05045 | -
Tyramine transport via diffusion (extracellular to periplasm) | Tyramine [extracellular space] <-> Tyramine [periplasm] | several | - | C_RS01780 or C_RS05045 or C_RS08560 or C_RS13075 | -
Phopho-L-tyrosine transport via diffusion (extracellular to periplasm) | Phosphotyrosine [extracellular space] <-> Phosphotyrosine [periplasm] | several | - | C_RS13075 or C_RS01780 or C_RS05045 or C_RS08560 | -
L-tyrosine transport via diffusion (extracellular to periplasm) | L-Tyrosine [extracellular space] <-> L-Tyrosine [periplasm] | several | - | C_RS01780 or C_RS05045 or C_RS08560 or C_RS13075 | -
L-threonine transport via diffusion (extracellular to periplasm) | L-Threonine [extracellular space] <-> L-Threonine [periplasm] | several | - | C_RS01780 or C_RS05045 or C_RS08560 or C_RS13075 | -
Thymine transport via diffusion (extracellular to periplasm) | Thymine [extracellular space] <-> Thymine [periplasm] | several | - | C_RS05045 or C_RS08560 or C_RS13075 or C_RS01780 | -
UDP-N-acetyl-D-glucosamine transport via diffusion (extracellular to periplasm) | UDP-N-acetyl-D-glucosamine [extracellular space] <-> UDP-N-acetyl-D-glucosamine [periplasm] | several | - | C_RS01780 or C_RS05045 or C_RS08560 or C_RS13075 | -
Copper (Cu+2) transport via diffusion (extracellular to periplasm) | Copper [extracellular space] <-> Copper [periplasm] | several | - | C_RS13075 or C_RS01780 or C_RS05045 or C_RS08560 | -
Chloride (Cl-1) transport via diffusion (extracellular to periplasm) | Chloride [extracellular space] <-> Chloride [periplasm] | several | - | C_RS01780 or C_RS05045 or C_RS08560 or C_RS13075 | -
CMP transport via diffusion (extracellular to periplasm) | CMP [extracellular space] <-> CMP [periplasm] | several | - | C_RS01780 or C_RS05045 or C_RS08560 or C_RS13075 | -
Chloramphenicol transport via diffusion (extracellular to periplasm) | Chloramphenicol [extracellular space] <-> Chloramphenicol [periplasm] | several | - | C_RS08560 or C_RS13075 or C_RS05045 or C_RS01780 | -
L-glutamate transport via diffusion (extracellular to periplasm) | L-Glutamate [extracellular space] <-> L-Glutamate [periplasm] | several | - | C_RS01780 or C_RS05045 or C_RS08560 or C_RS13075 | -
Copper (Cu+1) transport via diffusion (extracellular to periplasm) | Cu+ [extracellular space] <-> Cu+ [periplasm] | several | - | C_RS01780 or C_RS05045 or C_RS08560 or C_RS13075 | -
Superoxide anion transport via diffusion (extracellular to periplasm) | Superoxide anion [extracellular space] <-> Superoxide anion [periplasm] | several | - | C_RS08560 or C_RS13075 or C_RS01780 or C_RS05045 | -
Oxygen transport via diffusion (extracellular to periplasm) | O2 [extracellular space] <-> O2 [periplasm] | several | - | C_RS01780 or C_RS05045 or C_RS08560 or C_RS13075 | -
Cyanide transport via diffusion (extracellular to periplasm) | Hydrogen cyanide [extracellular space] <-> Hydrogen cyanide [periplasm] | several | - | C_RS01780 or C_RS05045 or C_RS08560 or C_RS13075 | -
Cyanate transport via diffusion (extracellular to periplasm) | Cyanate [extracellular space] <-> Cyanate [periplasm] | several | - | C_RS01780 or C_RS05045 or C_RS08560 or C_RS13075 | -
CO2 transport via diffusion (extracellular to periplasm) | CO2 [extracellular space] <-> CO2 [periplasm] | several | - | C_RS01780 or C_RS05045 or C_RS08560 or C_RS13075 | -
Glyceraldehyde transport via diffusion (extracellular to periplasm) | D-Glyceraldehyde [extracellular space] <-> D-Glyceraldehyde [periplasm] | several | - | C_RS01780 or C_RS05045 or C_RS08560 or C_RS13075 | -
Nitrate transport via diffusion (extracellular to periplasm) | Nitrate [extracellular space] <-> Nitrate [periplasm] | several | - | C_RS08560 or C_RS01780 or C_RS05045 or C_RS13075 | -
Guanosine transport via diffusion (extracellular to periplasm) | Guanosine [extracellular space] <-> Guanosine [periplasm] | several | - | C_RS01780 or C_RS05045 or C_RS08560 or C_RS13075 | -
D-cysteine transport via diffusion (extracellular to periplasm) | D-Cysteine [extracellular space] <-> D-Cysteine [periplasm] | several | - | C_RS01780 or C_RS05045 or C_RS08560 or C_RS13075 | -
Nitric oxide transport via diffusion (extracellular to periplasm) | Nitric oxide [extracellular space] <-> Nitric oxide [periplasm] | several | - | C_RS01780 or C_RS05045 or C_RS08560 or C_RS13075 | -
Cobalt (Co+2) transport via diffusion (extracellular to periplasm) | Co2+ [extracellular space] <-> Co2+ [periplasm] | several | - | C_RS01780 or C_RS05045 or C_RS08560 or C_RS13075 | -
Glycine betaine transport via diffusion (extracellular to periplasm) | Glycine betaine [extracellular space] <-> Glycine betaine [periplasm] | several | - | C_RS01780 or C_RS05045 or C_RS08560 or C_RS13075 | -
Glycerol-2-phosphate transport via diffusion (extracellular to periplasm) | Glycerol 2-phosphate [extracellular space] <-> Glycerol 2-phosphate [periplasm] | several | - | C_RS13075 or C_RS01780 or C_RS05045 or C_RS08560 | -
Glutathione (ox) transport via diffusion (extracellular to periplasm) | Oxidized glutathione [extracellular space] <-> Oxidized glutathione [periplasm] | several | - | C_RS01780 or C_RS05045 or C_RS08560 or C_RS13075 | -
Octanoate transport via diffusion (extracellular to periplasm) | Octanoate (n-C8:0) [extracellular space] <-> Octanoate (n-C8:0) [periplasm] | several | - | C_RS01780 or C_RS05045 or C_RS08560 or C_RS13075 | -
UDP-N-acetyl-D-galactosamine transport via diffusion (extracellular to periplasm) | UDP-N-acetyl-D-galactosamine [extracellular space] <-> UDP-N-acetyl-D-galactosamine [periplasm] | several | - | C_RS01780 or C_RS05045 or C_RS08560 or C_RS13075 | -
UDPgalactose transport via diffusion (extracellular to periplasm) | UDPgalactose [extracellular space] <-> UDPgalactose [periplasm] | several | - | C_RS01780 or C_RS05045 or C_RS08560 or C_RS13075 | -
Trimethylamine N-oxide transport via diffusion (extracellular to periplasm) | Trimethylamine N-oxide [extracellular space] <-> Trimethylamine N-oxide [periplasm] | several | - | C_RS01780 or C_RS05045 or C_RS08560 or C_RS13075 | -
Trimethylamine transport via diffusion (extracellular to periplasm) | Trimethylamine [extracellular space] <-> Trimethylamine [periplasm] | several | - | C_RS01780 or C_RS05045 or C_RS08560 or C_RS13075 | -
Glycerol-3-phosphate transport via diffusion (extracellular to periplasm) | Glycerol 3-phosphate [extracellular space] <-> Glycerol 3-phosphate [periplasm] | several | - | C_RS01780 or C_RS05045 or C_RS08560 or C_RS13075 | -
D-glycerate transport via diffusion (extracellular to periplasm) | (R)-Glycerate [extracellular space] <-> (R)-Glycerate [periplasm] | several | - | C_RS01780 or C_RS05045 or C_RS08560 or C_RS13075 | -
Trehalose transport via diffusion (extracellular to periplasm) | Trehalose [extracellular space] <-> Trehalose [periplasm] | several | - | C_RS01780 or C_RS05045 or C_RS08560 or C_RS13075 | -
Glycolate transport via diffusion (extracellular to periplasm) | Glycolate [extracellular space] <-> Glycolate [periplasm] | several | - | C_RS01780 or C_RS05045 or C_RS08560 or C_RS13075 | -
L-cysteine transport via diffusion (extracellular to periplasm) | L-Cysteine [extracellular space] <-> L-Cysteine [periplasm] | several | - | C_RS01780 or C_RS05045 or C_RS08560 or C_RS13075 | -
Glutathione transport via diffusion (extracellular to periplasm) | Reduced glutathione [extracellular space] <-> Reduced glutathione [periplasm] | several | - | C_RS01780 or C_RS05045 or C_RS08560 or C_RS13075 | -
UDP-D-glucuronate transport via diffusion (extracellular to periplasm) | UDP-D-glucuronate [extracellular space] <-> UDP-D-glucuronate [periplasm] | several | - | C_RS01780 or C_RS05045 or C_RS08560 or C_RS13075 | -
UDPglucose transport via diffusion (extracellular to periplasm) | UDPglucose [extracellular space] <-> UDPglucose [periplasm] | several | - | C_RS01780 or C_RS05045 or C_RS08560 or C_RS13075 | -
GTP transport via diffusion (extracellular to periplasm) | GTP [extracellular space] <-> GTP [periplasm] | several | - | C_RS01780 or C_RS05045 or C_RS08560 or C_RS13075 | -
Cytidine transport via diffusion (extracellular to periplasm) | Cytidine [extracellular space] <-> Cytidine [periplasm] | several | - | C_RS01780 or C_RS05045 or C_RS08560 or C_RS13075 | -
3GMP transport via diffusion (extracellular to periplasm) | Guanosine 3 phosphate [extracellular space] <-> Guanosine 3 phosphate [periplasm] | several | - | C_RS05045 or C_RS08560 or C_RS13075 or C_RS01780 | -
D-lactate transport via diffusion (extracellular to periplasm) | D-Lactate [extracellular space] <-> D-Lactate [periplasm] | several | - | C_RS01780 or C_RS05045 or C_RS08560 or C_RS13075 | -
Hydrogen peroxide transport via diffusion (external) | Hydrogen peroxide [extracellular space] <-> Hydrogen peroxide [periplasm] | several | - | C_RS01780 or C_RS05045 or C_RS08560 or C_RS13075 | -
Dihydroxyphenylacetaldehyde transport via diffusion (extracellular to periplasm) | 3,4-Dihydroxyphenylacetaldehyde [extracellular space] <-> 3,4-Dihydroxyphenylacetaldehyde [periplasm] | several | - | C_RS01780 or C_RS05045 or C_RS08560 or C_RS13075 | -
3AMP transport via diffusion (extracellular to periplasm) | 3 AMP [extracellular space] <-> 3 AMP [periplasm] | several | - | C_RS01780 or C_RS05045 or C_RS08560 or C_RS13075 | -
3CMP transport via diffusion (extracellular to periplasm) | 3 CMP [extracellular space] <-> 3 CMP [periplasm] | several | - | C_RS01780 or C_RS05045 or C_RS08560 or C_RS13075 | -
Ornithine transport via diffusion (extracellular to periplasm) | Ornithine [extracellular space] <-> Ornithine [periplasm] | several | - | C_RS01780 or C_RS05045 or C_RS08560 or C_RS13075 | -
Orotate transport via diffusion (extracellular to periplasm) | Orotate [extracellular space] <-> Orotate [periplasm] | several | - | C_RS13075 or C_RS08560 or C_RS05045 or C_RS01780 | -
UMP transport via diffusion (extracellular to periplasm) | UMP [extracellular space] <-> UMP [periplasm] | several | - | C_RS05045 or C_RS08560 or C_RS13075 or C_RS01780 | -
H2s transport via diffusion (extracellular to periplasm) | Hydrogen sulfide [extracellular space] <-> Hydrogen sulfide [periplasm] | several | - | C_RS01780 or C_RS05045 or C_RS08560 or C_RS13075 | -
Hydrogen transport via diffusion (extracellular to periplasm) | Hydrogen [extracellular space] <-> Hydrogen [periplasm] | several | - | C_RS01780 or C_RS05045 or C_RS08560 or C_RS13075 | -
L-idonate transport via diffusion (extracellular to periplasm) | L-Idonate [extracellular space] <-> L-Idonate [periplasm] | several | - | C_RS01780 or C_RS05045 or C_RS08560 or C_RS13075 | -
Uracil transport via diffusion (extracellular to periplasm) | Uracil [extracellular space] <-> Uracil [periplasm] | several | - | C_RS01780 or C_RS05045 or C_RS08560 or C_RS13075 | -
Urea transport via diffusion (extracellular to periplasm) | Urea [extracellular space] <-> Urea [periplasm] | several | - | C_RS01780 or C_RS05045 or C_RS08560 or C_RS13075 | -
3-hydroxypropionate transport via diffusion (extracellular to periplasm) | 3-Hydroxypropanoate [extracellular space] <-> 3-Hydroxypropanoate [periplasm] | several | - | C_RS08560 or C_RS05045 or C_RS13075 or C_RS01780 | -
D-Alanine transport via diffusion (extracellular to periplasm) | D-Alanine [extracellular space] <-> D-Alanine [periplasm] | several | - | C_RS01780 or C_RS05045 or C_RS08560 or C_RS13075 | -
Acetoacetate transport via diffusion (extracellular to periplasm) | Acetoacetate [extracellular space] <-> Acetoacetate [periplasm] | several | - | C_RS01780 or C_RS05045 or C_RS08560 or C_RS13075 | -
Dimethyl sulfoxide transport via diffusion (extracellular to periplasm) | Dimethyl sulfoxide [extracellular space] <-> Dimethyl sulfoxide [periplasm] | several | - | C_RS01780 or C_RS05045 or C_RS08560 or C_RS13075 | -
Acetaldehyde transport via diffusion (extracellular to periplasm) | Acetaldehyde [extracellular space] <-> Acetaldehyde [periplasm] | several | - | C_RS01780 or C_RS05045 or C_RS08560 or C_RS13075 | -
Dimethyl sulfide transport via diffusion (extracellular to periplasm) | Dimethyl sulfide [extracellular space] <-> Dimethyl sulfide [periplasm] | several | - | C_RS01780 or C_RS05045 or C_RS08560 or C_RS13075 | -
L-isoleucine transport via diffusion (extracellular to periplasm) | L-Isoleucine [extracellular space] <-> L-Isoleucine [periplasm] | several | - | C_RS01780 or C_RS05045 or C_RS08560 or C_RS13075 | -
DAMP transport via diffusion (extracellular to periplasm) | DAMP [extracellular space] <-> DAMP [periplasm] | several | - | C_RS01780 or C_RS05045 or C_RS08560 or C_RS13075 | -
IMP transport via diffusion (extracellular to periplasm) | IMP [extracellular space] <-> IMP [periplasm] | several | - | C_RS01780 or C_RS05045 or C_RS08560 or C_RS13075 | -
Dopamine transport via diffusion (extracellular to periplasm) | Dopamine [extracellular space] <-> Dopamine [periplasm] | several | - | C_RS01780 or C_RS05045 or C_RS08560 or C_RS13075 | -
Doxorubicin transport via diffusion (extracellular to periplasm) | Doxorubicin [extracellular space] <-> Doxorubicin [periplasm] | several | - | C_RS08560 or C_RS13075 or C_RS05045 or C_RS01780 | -
Indole transport via diffusion (extracellular to periplasm) | Indole [extracellular space] <-> Indole [periplasm] | several | - | C_RS01780 or C_RS05045 or C_RS08560 or C_RS13075 | -
Phenethylacetaldehyde transport via diffusion (extracellular to periplasm) | Phenylacetaldehyde [extracellular space] <-> Phenylacetaldehyde [periplasm] | several | - | C_RS01780 or C_RS05045 or C_RS08560 or C_RS13075 | -
1,5-Diaminopentane transport via diffusion (extracellular to periplasm) | 1,5-Diaminopentane [extracellular space] <-> 1,5-Diaminopentane [periplasm] | several | - | C_RS01780 or C_RS05045 or C_RS08560 or C_RS13075 | -
3-hydroxycinnamic acid transport via diffusion (extracellular to periplasm) | 3-hydroxycinnamic acid [extracellular space] <-> 3-hydroxycinnamic acid [periplasm] | several | - | C_RS01780 or C_RS05045 or C_RS08560 or C_RS13075 | -
L-valine transport via diffusion (extracellular to periplasm) | L-Valine [extracellular space] <-> L-Valine [periplasm] | several | - | C_RS01780 or C_RS05045 or C_RS08560 or C_RS13075 | -
N-acetyl-D-galactosamine 1-phosphate transport via diffusion (extracellular to periplasm) | N-Acetyl-D-galactosamine 1-phosphate [extracellular space] <-> N-Acetyl-D-galactosamine 1-phosphate [periplasm] | several | - | C_RS01780 or C_RS05045 or C_RS08560 or C_RS13075 | -
Decanoate transport via diffusion (extracellular to periplasm) | Decanoate (n-C10:0) [extracellular space] <-> Decanoate (n-C10:0) [periplasm] | several | - | C_RS01780 or C_RS05045 or C_RS08560 or C_RS13075 | -
N-acetyl-D-galactosamine transport via diffusion (extracellular to periplasm) | N-Acetyl-D-galactosamine [extracellular space] <-> N-Acetyl-D-galactosamine [periplasm] | several | - | C_RS01780 or C_RS05045 or C_RS08560 or C_RS13075 | -
Inositol transport via diffusion (extracellular to periplasm) | Myo-Inositol [extracellular space] <-> Myo-Inositol [periplasm] | several | - | C_RS01780 or C_RS05045 or C_RS08560 or C_RS13075 | -
DCMP transport via diffusion (extracellular to periplasm) | DCMP [extracellular space] <-> DCMP [periplasm] | several | - | C_RS01780 or C_RS05045 or C_RS08560 or C_RS13075 | -
Xanthine transport via diffusion (extracellular to periplasm) | Xanthine [extracellular space] <-> Xanthine [periplasm] | several | - | C_RS01780 or C_RS05045 or C_RS08560 or C_RS13075 | -
XMP transport via diffusion (extracellular to periplasm) | Xanthosine 5'-phosphate [extracellular space] <-> Xanthosine 5'-phosphate [periplasm] | several | - | C_RS01780 or C_RS05045 or C_RS08560 or C_RS13075 | -
Mercury (Hg+2) transport via diffusion (extracellular to periplasm) | Mercury charged 2 [extracellular space] <-> Mercury charged 2 [periplasm] | several | - | C_RS01780 or C_RS05045 or C_RS08560 or C_RS13075 | -
Xanthosine transport via diffusion (extracellular to periplasm) | Xanthosine [extracellular space] <-> Xanthosine [periplasm] | several | - | C_RS01780 or C_RS05045 or C_RS08560 or C_RS13075 | -
N-acetyl-D-glucosamine 1-phosphate transport via diffusion (extracellular to periplasm) | N-Acetyl-D-glucosamine 1-phosphate [extracellular space] <-> N-Acetyl-D-glucosamine 1-phosphate [periplasm] | several | - | C_RS01780 or C_RS05045 or C_RS08560 or C_RS13075 | -
N-Acetyl-D-glucosamine transport via diffusion (extracellular to periplasm) | N-Acetyl-D-glucosamine [extracellular space] <-> N-Acetyl-D-glucosamine [periplasm] | several | - | C_RS01780 or C_RS05045 or C_RS08560 or C_RS13075 | -
D-serine transport via diffusion (extracellular to periplasm) | D-Serine [extracellular space] <-> D-Serine [periplasm] | several | - | C_RS01780 or C_RS05045 or C_RS08560 or C_RS13075 | -
L-phenylalanine transport via diffusion (extracellular to periplasm) | L-Phenylalanine [extracellular space] <-> L-Phenylalanine [periplasm] | several | - | C_RS01780 or C_RS05045 or C_RS08560 or C_RS13075 | -
2-dehydro-3-deoxy-D-gluconate transport via diffusion (extracellular to periplasm) | 2-Dehydro-3-deoxy-D-gluconate [extracellular space] <-> 2-Dehydro-3-deoxy-D-gluconate [periplasm] | several | - | C_RS05045 or C_RS08560 or C_RS13075 or C_RS01780 | -
L-histidine transport via diffusion (extracellular to periplasm) | L-Histidine [extracellular space] <-> L-Histidine [periplasm] | several | - | C_RS01780 or C_RS05045 or C_RS08560 or C_RS13075 | -
L-xylulose transport via diffusion (extracellular to periplasm) | L-Xylulose [extracellular space] <-> L-Xylulose [periplasm] | several | - | C_RS01780 or C_RS05045 or C_RS08560 or C_RS13075 | -
Isethionate transport via diffusion (extracellular to periplasm) | Isethionic acid [extracellular space] <-> Isethionic acid [periplasm] | several | - | C_RS01780 or C_RS05045 or C_RS08560 or C_RS13075 | -
DTMP transport via diffusion (extracellular to periplasm) | DTMP [extracellular space] <-> DTMP [periplasm] | several | - | C_RS01780 or C_RS05045 or C_RS08560 or C_RS13075 | -
DUMP transport via diffusion (extracellular to periplasm) | DUMP [extracellular space] <-> DUMP [periplasm] | several | - | C_RS01780 or C_RS05045 or C_RS08560 or C_RS13075 | -
LalaDgluMdap (tripeptide) transport via diffusion (extracellular to periplasm) | L-alanine-D-glutamate-meso-2,6-diaminoheptanedioate [extracellular space] <-> L-alanine-D-glutamate-meso-2,6-diaminoheptanedioate [periplasm] | several | - | C_RS01780 or C_RS05045 or C_RS08560 or C_RS13075 | -
3UMP transport via diffusion (extracellular to periplasm) | 3 UMP [extracellular space] <-> 3 UMP [periplasm] | several | - | C_RS01780 or C_RS05045 or C_RS08560 or C_RS13075 | -
Phosphate transport via diffusion (extracellular to periplasm) | Phosphate [extracellular space] <-> Phosphate [periplasm] | several | - | C_RS01780 or C_RS05045 or C_RS08560 or C_RS13075 | -
N-acetyl-D-mannosamine transport via diffusion (extracellular to periplasm) | N-Acetyl-D-mannosamine [extracellular space] <-> N-Acetyl-D-mannosamine [periplasm] | several | - | C_RS01780 or C_RS05045 or C_RS08560 or C_RS13075 | -
4-hydroxyphenylacetaldehyde transport via diffusion (extracellular to periplasm) | 4-Hydroxyphenylacetaldehyde [extracellular space] <-> 4-Hydroxyphenylacetaldehyde [periplasm] | several | - | C_RS01780 or C_RS05045 or C_RS08560 or C_RS13075 | -
DGMP transport via diffusion (extracellular to periplasm) | DGMP [extracellular space] <-> DGMP [periplasm] | several | - | C_RS01780 or C_RS05045 or C_RS08560 or C_RS13075 | -
Deoxyguanosine transport via diffusion (extracellular to periplasm) | Deoxyguanosine [extracellular space] <-> Deoxyguanosine [periplasm] | several | - | C_RS01780 or C_RS05045 or C_RS08560 or C_RS13075 | -
L-homoserine transport via diffusion (extracellular to periplasm) | L-Homoserine [extracellular space] <-> L-Homoserine [periplasm] | several | - | C_RS01780 or C_RS05045 or C_RS08560 or C_RS13075 | -
Dihydroxyacetone transport via diffusion (extracellular to periplasm) | Dihydroxyacetone [extracellular space] <-> Dihydroxyacetone [periplasm] | several | - | C_RS01780 or C_RS05045 or C_RS08560 or C_RS13075 | -
LalaDgluMdapDala (pentapeptide) transport via diffusion (extracellular to periplasm) | L-alanine-D-glutamate-meso-2,6-diaminoheptanedioate-D-alanine [extracellular space] <-> L-alanine-D-glutamate-meso-2,6-diaminoheptanedioate-D-alanine [periplasm] | several | - | C_RS01780 or C_RS05045 or C_RS08560 or C_RS13075 | -
N-acetylmuramate transport via diffusion (extracellular to periplasm) | N-Acetylmuramate [extracellular space] -> N-Acetylmuramate [periplasm] | several | - | C_RS01780 or C_RS05045 or C_RS08560 or C_RS13075 | -
Potassium transport via diffusion (extracellular to periplasm) | Potassium [extracellular space] <-> Potassium [periplasm] | several | - | C_RS01780 or C_RS05045 or C_RS08560 or C_RS13075 | -
L-lactate transport via diffusion (extracellular to periplasm) | L-Lactate [extracellular space] <-> L-Lactate [periplasm] | several | - | C_RS05045 or C_RS08560 or C_RS13075 or C_RS01780 | -
3-(3-hydroxyphenyl)propionate transport via diffusion (extracellular to periplasm) | 3-(3-hydroxy-phenyl)propionate [extracellular space] <-> 3-(3-hydroxy-phenyl)propionate [periplasm] | several | - | C_RS05045 or C_RS08560 or C_RS13075 or C_RS01780 | -
Phenethylamine transport via diffusion (extracellular to periplasm) | Phenethylamine [extracellular space] <-> Phenethylamine [periplasm] | several | - | C_RS01780 or C_RS05045 or C_RS08560 or C_RS13075 | -
L-alanyl-D-glutamate transport via diffusion (extracellular to periplasm) | L-alanine-D-glutamate [extracellular space] <-> L-alanine-D-glutamate [periplasm] | several | - | C_RS13075 or C_RS08560 or C_RS01780 or C_RS05045 | -
5-Dehydro-D-gluconate transport via diffusion (extracellular to periplasm) | 5-Dehydro-D-gluconate [extracellular space] <-> 5-Dehydro-D-gluconate [periplasm] | several | - | C_RS01780 or C_RS05045 or C_RS13075 or C_RS08560 | -
L-alanyl-L-glutamate transport via diffusion (extracellular to periplasm) | L-alanine-L-glutamate [extracellular space] <-> L-alanine-L-glutamate [periplasm] | several | - | C_RS13075 or C_RS08560 or C_RS01780 or C_RS05045 | -
Zinc (Zn+2) transport via diffusion (extracellular to periplasm) | Zinc [extracellular space] <-> Zinc [periplasm] | several | - | C_RS01780 or C_RS05045 or C_RS08560 or C_RS13075 | -
5-Methylthio-D-ribose transport via proton diffusion (extracellular to periplasm) | 5-Methylthio-D-ribose [extracellular space] <-> 5-Methylthio-D-ribose [periplasm] | several | - | C_RS08560 or C_RS05045 or C_RS13075 or C_RS01780 | -
Hexanoate transport via diffusion (extracellular to periplasm) | Hexanoate (n-C6:0) [extracellular space] <-> Hexanoate (n-C6:0) [periplasm] | several | - | C_RS13075 or C_RS01780 or C_RS05045 or C_RS08560 | -
Hypoxanthine transport via diffusion (extracellular to periplasm) | Hypoxanthine [extracellular space] <-> Hypoxanthine [periplasm] | several | - | C_RS01780 or C_RS05045 or C_RS08560 or C_RS13075 | -
Lactose transport via diffusion (extracellular to periplasm) | Lactose [extracellular space] <-> Lactose [periplasm] | several | - | C_RS01780 or C_RS05045 or C_RS08560 or C_RS13075 | -
O-Acetyl-L-serine transport via diffusion (extracellular to periplasm) | O-Acetyl-L-serine [extracellular space] <-> O-Acetyl-L-serine [periplasm] | several | - | C_RS08560 or C_RS13075 or C_RS01780 or C_RS05045 | -
Proton transport via diffusion (extracellular to periplasm) | H+ [extracellular space] <-> H+ [periplasm] | several | - | C_RS05045 or C_RS08560 or C_RS13075 or C_RS01780 | -
Propionate transport via diffusion | Propionate (n-C3:0) [extracellular space] <-> Propionate (n-C3:0) [periplasm] | several | - | C_RS08560 or C_RS05045 or C_RS13075 or C_RS01780 | -
Acetate transport via diffusion (extracellular to periplasm) | Acetate [extracellular space] <-> Acetate [periplasm] | several | - | C_RS01780 or C_RS05045 or C_RS08560 or C_RS13075 | -
L-leucine transport via diffusion (extracellular to periplasm) | L-Leucine [extracellular space] <-> L-Leucine [periplasm] | several | - | C_RS01780 or C_RS05045 or C_RS08560 or C_RS13075 | -
Adenine transport via diffusion (extracellular to periplasm) | Adenine [extracellular space] <-> Adenine [periplasm] | several | - | C_RS01780 or C_RS05045 or C_RS08560 or C_RS13075 | -
Ethanolamine transport via diffusion (extracellular) | Ethanolamine [extracellular space] <-> Ethanolamine [periplasm] | several | - | C_RS01780 or C_RS05045 or C_RS08560 or C_RS13075 | -
Pantothenate transport via diffusion (extracellular to periplasm) | (R)-Pantothenate [extracellular space] <-> (R)-Pantothenate [periplasm] | several | - | C_RS01780 or C_RS05045 or C_RS08560 or C_RS13075 | -
Lipoate transport via diffusion (extracellular to periplasm) | Lipoate [extracellular space] <-> Lipoate [periplasm] | several | - | C_RS08560 or C_RS13075 or C_RS05045 or C_RS01780 | -
Ethanesulfonate transport via diffusion (extracellular to periplasm) | Ethanesulfonate [extracellular space] <-> Ethanesulfonate [periplasm] | several | - | C_RS01780 or C_RS05045 or C_RS08560 or C_RS13075 | -
Ethanol transport via diffusion (extracellular to periplasm) | Ethanol [extracellular space] <-> Ethanol [periplasm] | several | - | C_RS01780 or C_RS05045 or C_RS08560 or C_RS13075 | -
Fructose 6-phosphate transport via diffusion (extracellular to periplasm) | D-Fructose 6-phosphate [extracellular space] <-> D-Fructose 6-phosphate [periplasm] | several | - | C_RS01780 or C_RS05045 or C_RS08560 or C_RS13075 | -
Propanal transport via diffusion (extracellular to periplasm) | Propanal [extracellular space] <-> Propanal [periplasm] | several | - | C_RS01780 or C_RS05045 or C_RS08560 or C_RS13075 | -
H2O transport via diffusion (extracellular to periplasm) | H2O [extracellular space] <-> H2O [periplasm] | several | - | C_RS05150 or C_RS13075 or C_RS01780 or C_RS08390 or C_RS08560 or C_RS05045 (can also be spontaneous) | -

Subsystem: Transport, Outer Membrane Porin